Galactose metabolism in Candidatus Midichloria mitochondrii
Subsystem of Lesiczka2024 - Genome-scale Metabolic Model Midichloria mitochondrii (BioModels MODEL2404170001), a genome-scale metabolic model of Candidatus Midichloria mitochondrii. It holds 1 reaction and 1 gene.
The model assigns no subsystems; reactions are grouped by the KEGG pathway of their KEGG reaction, so a group may be only a fragment of its pathway.

1. UTP-glucose-1-phosphate uridylyltransferase (irreversible) (GALUi), EC 2.7.7.64, 2.7.7.9
   D-Glucose 1-phosphate + H+ + UTP -> Diphosphate + UDPglucose  (cytosol)
   Genes: Ir9_Mm_00470
   Rhea 19889, 19890; KEGG R00289; MetaNetX MNXR143121